SNAI1: pathway-derived functional interactions
Reactome functional interaction network. Organism: Homo sapiens.

- SNAI1 acts on and is inhibited (-) by [activation, inhibition] BHLHE22, FOXF1, PRDM8.
- SNAI1 inhibits (-) and is acted on by [activation, inhibition] ATF2, EGR1, MAF1, MAPK1, MAPK3, PPARG, TP53.
- SNAI1 is acted on by [expression control] CTCF, RAD21.
- SNAI1 is functionally linked, without direction, to [same reaction] CHD3, CHD4, HDAC2, HDAC3, HDAC5, HDAC7, HEYL, HOXC8, ILF3, JUN, MBD3, MECOM, MTA1, MTA2, NR2E1, RBBP4, RBBP7, SALL4, SP1, ZEB2.
- SNAI1 is inhibited by (-) [inhibition, same reaction] HDAC1, MTA3.